Comparison of the biosynthetic pathways for GDP-d-Alpha-d-heptose in the gram-positive bacterium A
Biosynthesis Pathway of ADP-l-glycero-β-d-manno-Heptose in Escherichia coli. Bernd Kneidinger, et al. J Bacteriol. 2002 Jan;184(2):363-369. PMC139585, F5

Comparison of the biosynthetic pathways for GDP-d-α-d-heptose in the gram-positive bacterium A. thermoaerophilus DSM 10155 (left) and ADP-l-β-d-heptose in E. coli K-12 and other gram-negative bacteria (right). GmhA, sedoheptulose 7-phosphate isomerase; GmhB, d-α,β-d-heptose 1,7-bisphosphate phosphatase; HddA, d-α-d-heptose 7-phosphate kinase; HddC, d-α-d-heptose 1-phosphate guanylyltransferase; HldA, d-β-d-heptose 7-phosphate kinase; HldE, bifunctional d-β-d-heptose 7-phosphate kinase/d-β-d-heptose 1-phosphate adenylyltransferase; HldD, ADP-d-β-d-heptose epimerase.
